Organism: Pseudomonas aeruginosa PAO1
Location: Periplasmic
General function: chaperone mediated protein folding requiring cofactor, maintenance of stationary phase, Gram-negative-bacterium-type cell outer membrane assembly, protein stabilization, biofilm formation, protein folding
Specific function: unfolded protein binding, isomerase activity, peptidyl-prolyl cis-trans isomerase activity, peptide binding

Gene Ontology
Component: outer membrane-bounded periplasmic space
Function: unfolded protein binding; isomerase activity; peptidyl-prolyl cis-trans isomerase activity; peptide binding
Process: chaperone mediated protein folding requiring cofactor; maintenance of stationary phase; Gram-negative-bacterium-type cell outer membrane assembly; protein stabilization; biofilm formation; protein folding

Protein: peptidyl-prolyl cis-trans isomerase SurA Survival protein SurA (surA, PA0594)